Organism: Pseudomonas aeruginosa (strain ATCC 15692 / DSM 22644 / CIP 104116 / JCM 14847 / LMG 12228 / 1C / PRS 101 / PAO1)

Member: 3-demethoxyubiquinol 3-hydroxylase, gene coq7 (PA0655), UniProt Q9I5R6, EC 1.14.99.60
  a 5-methoxy-2-methyl-3-(all-trans-polyprenyl)benzene-1,4-diol + AH2 + O2 = a 3-demethylubiquinol + A + H2O [RHEA:50908] PMID:11435415
  Cofactors: Fe cation
  Location: Cell membrane; Peripheral membrane protein
  Function: Catalyzes the hydroxylation of 2-nonaprenyl-3-methyl-6-methoxy-1,4-benzoquinol during ubiquinone biosynthesis.
  Evidence for the pathway: experimental (PMID:11435415)
Member: 4-hydroxybenzoate octaprenyltransferase, gene ubiA (PA5358), UniProt Q9HTK0, EC 2.5.1.39
  all-trans-octaprenyl diphosphate + 4-hydroxybenzoate = 4-hydroxy-3-(all-trans-octaprenyl)benzoate + diphosphate [RHEA:27782]
  Cofactors: Mg(2+)
  Location: Cell inner membrane; Multi-pass membrane protein
  Evidence for the pathway: by sequence model
Member: Probable chorismate pyruvate-lyase, gene ubiC (PA5357), UniProt Q9HTK1, EC 4.1.3.40
  chorismate = 4-hydroxybenzoate + pyruvate [RHEA:16505]
  Location: Cytoplasm
  Evidence for the pathway: by sequence model
Member: 3-octaprenyl-4-hydroxybenzoate carboxy-lyase, gene ubiD (PA5237), UniProt Q9HTV3, EC 4.1.1.98
  a 4-hydroxy-3-(all-trans-polyprenyl)benzoate + H(+) = a 2-(all-trans-polyprenyl)phenol + CO2 [RHEA:41680]
  Cofactors: prenylated FMN, Mn(2+)
  Location: Cell membrane; Peripheral membrane protein
  Function: Catalyzes the decarboxylation of 3-octaprenyl-4-hydroxy benzoate to 2-octaprenylphenol, an intermediate step in ubiquinone biosynthesis.
  Evidence for the pathway: by sequence model
Member: Ubiquinone/menaquinone biosynthesis C-methyltransferase UbiE, gene ubiE (PA5063), UniProt Q9HUC0, EC 2.1.1.163, 2.1.1.201
  a 2-demethylmenaquinol + S-adenosyl-L-methionine = a menaquinol + S-adenosyl-L-homocysteine + H(+) [RHEA:42640]
  a 2-methoxy-6-(all-trans-polyprenyl)benzene-1,4-diol + S-adenosyl-L-methionine = a 5-methoxy-2-methyl-3-(all-trans-polyprenyl)benzene-1,4-diol + S-adenosyl-L-homocysteine + H(+) [RHEA:28286]
  Function: Methyltransferase required for the conversion of demethylmenaquinol (DMKH2) to menaquinol (MKH2) and the conversion of 2-polyprenyl-6-methoxy-1,4-benzoquinol (DDMQH2) to 2-polyprenyl-3-methyl-6-methoxy-1,4-benzoquinol (DMQH2).
  Evidence for the pathway: by sequence model
Member: Ubiquinone biosynthesis O-methyltransferase, gene ubiG (PA3171), UniProt Q9HZ63, EC 2.1.1.222, 2.1.1.64
  a 3-demethylubiquinol + S-adenosyl-L-methionine = a ubiquinol + S-adenosyl-L-homocysteine + H(+) [RHEA:44380]
  a 3-(all-trans-polyprenyl)benzene-1,2-diol + S-adenosyl-L-methionine = a 2-methoxy-6-(all-trans-polyprenyl)phenol + S-adenosyl-L-homocysteine + H(+) [RHEA:31411]
  Function: O-methyltransferase that catalyzes the 2 O-methylation steps in the ubiquinone biosynthetic pathway.
  Evidence for the pathway: by sequence model
Regulator: Probable protein kinase UbiB, gene ubiB (PA5065), UniProt Q9HUB8, EC 2.7.-.-
  Location: Cell inner membrane; Multi-pass membrane protein
  Function: Is probably a protein kinase regulator of UbiI activity which is involved in aerobic coenzyme Q (ubiquinone) biosynthesis.

Pathway: ubiquinone biosynthesis (cofactor biosynthesis) in Pseudomonas aeruginosa (strain ATCC 15692 / DSM 22644 / CIP 104116 / JCM 14847 / LMG 12228 / 1C / PRS 101 / PAO1).
